S-adenosyl-L-methionine biosynthesis in Lactococcus lactis subsp. lactis (strain IL1403) (Streptococcus lactis)

Class: Amino-acid biosynthesis

Sub-pathway: S-adenosyl-L-methionine from L-methionine
Step 1 of 1: S-adenosylmethionine synthase, gene metK (LL1902), UniProt Q9CEE0, EC 2.5.1.6
  L-methionine + ATP + H2O = S-adenosyl-L-methionine + phosphate + diphosphate [RHEA:21080]
  Cofactors: Mg(2+), K(+)
  Location: Cytoplasm
  Function: Catalyzes the formation of S-adenosylmethionine (AdoMet) from methionine and ATP. The overall synthetic reaction is composed of two sequential steps, AdoMet formation and the subsequent tripolyphosphate hydrolysis which occurs prior to release of AdoMet from the enzyme.
  Evidence for the pathway: by sequence model
